A compound

[Properties]
* Formula: C4H7N2O3R

[Reactions]
* ATP + this compound <=> Diphosphate + [SAMP]-Gly-Gly-AMP (R12099, EC 2.7.7.100)

Name of this compound: [SAMP]-Gly-Gly
KEGG compound C21900

[Comment]
* Generic compound in reaction hierarchy

[Cross-references]
* PubChem: 375580992
